Curated chemical-gene interactions, Comparative Toxicogenomics Database
Organism: Homo sapiens

The compound analog results in decreased activity of protein:
- HDAC1, HDAC4 (PMID 16439135)

The compound analog results in increased expression of protein:
- CDKN1A (PMID 16439135)

Compound: chlamydocin (MeSH C006963)
